Pathway figure: MicroRNA-342 Promotes the Malignant-Like Phenotype of Endometrial Stromal Cells via Regulation of Annexin A2
Paper: MicroRNA-342 Promotes the Malignant-Like Phenotype of Endometrial Stromal Cells via Regulation of Annexin A2. Dan Sun, et al. Anal Cell Pathol (Amst). 2021;2021:1328682. PMC8143883, F6
Candidate Homo sapiens genes, from OCR of the figure and alias matching: MIR342, ANXA2, MTOR

Caption: The graphical summary of the function and mechanism of miR-342 in endometriosis. miR-342 inhibits ANXA2 level to activate PI3K/AKT/mTOR signaling pathway, thereby promoting malignant-like phenotype of endometrial stromal cells. miR: microRNA; ANXA2: Annexin A2.
